Target: IFNGR2
Organism: Homo sapiens
Identifier: P38484
Protein name: Interferon gamma receptor 2

Regulation collected from pathway and interaction resources:
IFNG (Interferon gamma) activates IFNGR2 [CellCall, CellTalkDB, DLRP, Fantom5, Guide2Pharma, HINT, HPMR, HPRD, InnateDB, KEGG-MEDICUS, Ramilowski2015, Reactome, SIGNOR, STRING, UniProt, Wang, connectomeDB2020, iTALK; PMID 10811850, 30814731, 7673114, 12438563, 77, 10986460, 12915721, 1396683, 15143187, 15530433, 16237089, 16467876, 18591661, 18988627, 20304997, 23331499, 29145629, 7510216, 7514165, 7615558, 7617032, 8550631, 8631301, 9111318]
JAK2 (Tyrosine-protein kinase JAK2) activates IFNGR2 [HINT, HPRD, Macrophage, PhosphoPoint, SIGNOR; PMID 7514165, 7673114, 7901766, 23898330]
JAK1 (Tyrosine-protein kinase JAK1) activates IFNGR2 [SIGNOR; PMID 19041276]
Signalling regulators without a cited paper, each inhibits IFNGR2: CBL, CBLB, CBLC, PTPN6, SOCS1, SOCS2, SOCS3, SOCS4, SOCS5, SOCS7 [Wang]
Signalling regulators without a cited paper, each activates IFNGR2: IFNA1, IFNA10, IFNA14, IFNA16, IFNA17, IFNA2, IFNA21, IFNA4, IFNA5, IFNA6, IFNA7, IFNA8, IFNB1 [Wang]
AR (Androgen receptor) regulates transcription of IFNGR2 [HTRIdb; PMID 20610535]
FOXP3 (Forkhead box protein P3) regulates transcription of IFNGR2 [HTRIdb; PMID 20554955]
Binding partners, no direction known: ANXA5 [HPRD, InnateDB; PMID 16670301]; DNAJA3 [HPRD, SPIKE; PMID 11679576, 16713569]; IFNGR1 [HINT, HPRD, InnateDB, Macrophage, Wang; PMID 12438563, 16467876, 30814731, 7673114, 1531478, 2532365, 2971451, 8124716, 8124717, 9208871]; IFNGR2 [HINT, InnateDB; PMID 12438563, 16467876]

Intercellular roles and location: adhesion, cell adhesion, cell surface, extracellular, intracellular, plasma membrane, plasma membrane transmembrane, receptor, transmembrane
SignaLink pathways: JAK/STAT